CDC like kinase 2
Class: enzyme
Family: CLK family
Genes: human CLK2; mouse Clk2; rat Clk2

Ligands:
- Cdc2-like kinase inhibitor (inhibitor, inhibition; pIC50 6.7; mouse; PMID 18077363)
- ML315 (inhibitor, inhibition; pIC50 6.6; human; PMID 23642479)
- MW01 (inhibitor, inhibition; pIC50 6.4; human; PMID 37506701)
- MW05 (inhibitor, inhibition; pIC50 5.8; human; PMID 37506701)
- Takinib (inhibitor, inhibition; pIC50 6.4; human; PMID 28820959)
- cirtuvivint (inhibitor, inhibition; pIC50 9.0; human)
- compound 17 [PMID: 23642479] (inhibitor, inhibition; pIC50 7.6; human; PMID 23642479)
- compound 20 [PMID: 30998356] (inhibitor, inhibition; pIC50 6.6; human; PMID 30998356)
- compound 3b [PMID: 23454515] (inhibitor, inhibition; pIC50 6.7; mouse; PMID 23454515)
- lorecivivint (inhibitor, inhibition; pIC50 8.2; human; PMID 28888902)
- rogocekib (inhibitor, inhibition; pIC50 8.9; human; PMID 35863237)